MNXR109942: CHLREDRAFT_168820 inositol acyltransferase  [SP:A8HUP9_CHLRE]

Reaction: hexadecanoyl-CoA (MNXM1106160) + G00144 (MNXM7902) = CoA (MNXM727276) + G00145 (MNXM7380)
Not balanced or not checked.
EC numbers: 2.3.-.-

The same reaction in each source database:
- KEGG R05918: G00144 + Palmitoyl-CoA <=> G00145 + CoA
- ModelSEED rxn34311 (CHLREDRAFT_168820 inositol acyltransferase  [SP:A8HUP9_CHLRE]; CHLREDRAFT_168820 inositol acyltransferase [SP:A8HUP9_CHLRE]; R_R05918_c): Palmitoyl-CoA + G00144 = CoA + G00145
